Tyrosine metabolism in Homo sapiens
Subsystem of Recon 2, a genome-scale metabolic model of Homo sapiens, version 2.04. It holds 121 reactions and 61 genes.

1. Hydrogen peroxide synthesis (NADPH dependent), EC 1.6.3.1
   O2 + proton + Nicotinamide adenine dinucleotide phosphate - reduced => Hydrogen peroxide + Nicotinamide adenine dinucleotide phosphate  (cytosol)
   Genes: (DUOX1) or (DUOX2) or (DUOX1)
   Evidence: PMID 15677770, 15972824
   Note: SAB lumped reaction--first O2 goes to superoxide radical, then dismutes to H2O2

2. tyrosine 3-monooxygenase, EC 1.14.16.2
   O2 + 5,6,7,8-tetrahydrobiopterin + L-tyrosine => L-dopa + 4a-hydroxytetrahydrobiopterin  (cytosol)
   Genes: (TH) or (TH) or (TH)
   Evidence: PMID 10727395, 9920892
   Note: SAB  unlumped form based on PMID 10727395

3. 3-Hydroxy-L-tyrosine carboxy-lyase, EC 4.1.1.28
   proton + L-dopa => carbon dioxide + dopaminium(1+)  (cytosol)
   Genes: DDC

4. 4-(2-Aminoethyl)-1,2-benzenediol:oxygen oxidoreductase(deaminating)(flavin-containing), EC 1.4.3.6
   Water + O2 + dopaminium(1+) => Hydrogen peroxide + Ammonium + 3,4-Dihydroxyphenylacetaldehyde  (cytosol)
   Genes: (MAOB) or (AOC3) or (AOC1) or (AOC2) or (AOC2) or (MAOA)
   Evidence: PMID 15035803, 8920635, 9653080

5. 3,4-Dihydroxyphenylacetaldehyde:NAD+ oxidoreductase, EC 1.2.1.5
   Water + Nicotinamide adenine dinucleotide + 3,4-Dihydroxyphenylacetaldehyde => 2 proton + Nicotinamide adenine dinucleotide - reduced + (3,4-dihydroxyphenyl)acetate  (cytosol)
   Genes: (ALDH3A1) or (ALDH3B2) or (ALDH1A3) or (ALDH3B1)
   Evidence: PMID 11306106, 2071588

6. 3,4-Dihydroxyphenylacetate:amet O-methyltransferase, EC 2.1.1.6
   (3,4-dihydroxyphenyl)acetate + S-Adenosyl-L-methionine => proton + S-Adenosyl-L-homocysteine + Homovanillate  (cytosol)
   Genes: (COMT) or (COMT)
   Evidence: PMID 1847521

7. 3-Methoxy-4-hydroxyphenylacetaldehyde:NAD+ oxidoreductase, EC 1.2.1.5
   Water + Nicotinamide adenine dinucleotide + (4-hydroxy-3-methoxyphenyl)acetaldehyde <=> 2 proton + Nicotinamide adenine dinucleotide - reduced + Homovanillate  (cytosol)
   Genes: (ALDH3A1) or (ALDH3B1) or (ALDH3B2) or (ALDH1A3)
   Evidence: PMID 6422947, 9732974

8. 3,4-Dihydroxyphenylacetaldehyde:NADP+ oxidoreductase, EC 1.2.1.5
   Water + Nicotinamide adenine dinucleotide phosphate + 3,4-Dihydroxyphenylacetaldehyde <=> 2 proton + Nicotinamide adenine dinucleotide phosphate - reduced + (3,4-dihydroxyphenyl)acetate  (cytosol)
   Genes: (ALDH3B2) or (ALDH3B1) or (ALDH3A1)
   Evidence: PMID 11306106, 2071588

9. RE1927
   3,4-Dihydroxyphenylacetaldehyde + dopaminium(1+) <=> Water + (R,S)-Norlaudanosoline  (cytosol)
   Evidence: PMID 10556560, 8891913

10. dopamine beta-monooxygenase, EC 1.14.17.1
   O2 + proton + dopaminium(1+) + L-ascorbate => Water + Norepinephrine + dehydroascorbide(1-)  (cytosol)
   Genes: (MOXD1) or (DBH)

11. 4-[(1R)-2-Amino-1-hydroxyethyl]-1,2-benzenediol:oxygen oxidoreductase(deaminating)(flavin-containing), EC 1.4.3.4
   Water + O2 + Norepinephrine => Hydrogen peroxide + Ammonium + 3,4-Dihydroxymandelaldehyde  (cytosol)
   Genes: (MAOA) or (MAOB)
   Evidence: PMID 15035803, 8920635, 9653080

12. 3,4-Dihydroxyphenylethyleneglycol:NAD+ oxidoreductase, EC 1.1.1.1
   proton + Nicotinamide adenine dinucleotide - reduced + 3,4-Dihydroxymandelaldehyde <=> Nicotinamide adenine dinucleotide + 3,4-Dihydroxyphenylethyleneglycol  (cytosol)
   Genes: (ADH6) or (ADH4) or (ADH1B and ADH1A) or (ADH7) or (ADH1C and ADH1A) or (ADH5) or (ADHFE1) or (ADH1B and ADH1C)
   Evidence: PMID 3466164

13. 3,4-Dihydroxymandelaldehyde:NAD+ oxidoreductase, EC 1.2.1.5
   Water + Nicotinamide adenine dinucleotide + 3,4-Dihydroxymandelaldehyde => 2 proton + Nicotinamide adenine dinucleotide - reduced + 3,4-Dihydroxymandelate  (cytosol)
   Genes: (ALDH3B1) or (ALDH3A1) or (ALDH1A3)
   Evidence: PMID 10424772, 12616643

14. 3,4-Dihydroxymandelaldehyde:NADP+ oxidoreductase, EC 1.2.1.5
   Water + Nicotinamide adenine dinucleotide phosphate + 3,4-Dihydroxymandelaldehyde <=> 2 proton + Nicotinamide adenine dinucleotide phosphate - reduced + 3,4-Dihydroxymandelate  (cytosol)
   Genes: (ALDH3B1) or (ALDH3B2)
   Evidence: PMID 10424772, 12616643

15. noradrenaline N-methyltransferase, EC 2.1.1.28
   S-Adenosyl-L-methionine + Norepinephrine => proton + S-Adenosyl-L-homocysteine + Adrenaline  (cytosol)
   Genes: PNMT

16. 4-[(1R)-1-Hydroxy-2-(methylamino)ethyl]-1,2-benzenediol:oxygen oxidoreductase(deaminating)(flavin-containing), EC 1.4.3.4
   Water + O2 + Adrenaline => Hydrogen peroxide + 3,4-Dihydroxymandelaldehyde + methylammonium  (cytosol)
   Genes: (MAOA) or (MAOB)
   Evidence: PMID 15035803, 8920635, 9653080

17. Methylamine oxidase, EC 1.4.3.6
   Water + O2 + methylammonium => Hydrogen peroxide + Ammonium + formaldehyde  (cytosol)
   Genes: (AOC3) or (AOC1) or (AOC2) or (AOC2)
   Evidence: PMID 11136547, 14715500, 9131641

18. formaldehyde dehydrogenase, EC 1.2.1.1
   Nicotinamide adenine dinucleotide + formaldehyde + Reduced glutathione <=> proton + Nicotinamide adenine dinucleotide - reduced + S-formylglutathionate(1-)  (cytosol)
   Genes: ADH5
   Evidence: PMID 4436331, 8460164

19. S-Formylglutathione hydralase, EC 3.1.2.12
   Water + S-formylglutathionate(1-) => proton + Formate + Reduced glutathione  (cytosol)
   Genes: ESD
   Evidence: PMID 4436331, 8460164

20. RE1916, EC 2.5.1.18
   Reduced glutathione + L-dopaquinone <=> 5-S-glutathionyl-L-DOPA  (cytosol)
   Evidence: PMID 10903891

21. RE2296, EC 2.5.1.18
   Reduced glutathione + dopamine o-quinone <=> 5-S-glutathionyl-dopamine  (cytosol)
   Evidence: PMID 10903891, 9164836

22. RE2522, EC 2.5.1.18
   Reduced glutathione + adrenochrome <=> 5-S-glutathionyl-adrenochrome hydroquinone  (cytosol)
   Evidence: PMID 9038184, 9164836

23. RE2523, EC 2.5.1.18
   Reduced glutathione + noradrenochrome <=> 5-S-glutathionyl-noradrenochrome hydroquinone  (cytosol)
   Evidence: PMID 9038184, 9164836

24. RE2524, EC 2.5.1.18
   Reduced glutathione + L-dopachromate <=> 5-S-glutathionyl-dopachrome hydroquinone  (cytosol)
   Evidence: PMID 10903891

25. RE2525, EC 2.5.1.18
   Reduced glutathione + dopaminochrome <=> 5-S-glutathionyl-aminochrome reduced  (cytosol)
   Evidence: PMID 10783391, 12042665, 12618591, 12720545, 14742434, 1885604, 2034681, 2345169, 7587384, 7789971, 8276420, 8307579, 8473333, 8617495, 8703034, 9278457, 9396740, 9417084, 9480897, 9503014

26. RE2130
   dopaminium(1+) + formaldehyde <=> Water + 6,7-dihydroxy-1,2,3,4-tetrahydroisoquinoline  (cytosol)
   Evidence: PMID 8891913

27. RE2131
   Adrenaline + formaldehyde <=> Water + proton + N-methyl-4,6,7-trihydroxy-1,2,3,4-tetrahydroisoquinoline  (cytosol)
   Evidence: PMID 8891913

28. RE2132
   Norepinephrine + formaldehyde <=> Water + 4,6,7-trihydroxy-1,2,3,4-tetrahydroisoquinoline  (cytosol)
   Evidence: PMID 8891913

29. S-Adenosyl-L-methionine:catechol O-methyltransferase, EC 2.1.1.6
   S-Adenosyl-L-methionine + Adrenaline => proton + S-Adenosyl-L-homocysteine + Metanephrine  (cytosol)
   Genes: COMTD1
   Evidence: PMID 7897657
   Note: copied SAB's original NJ

30. RN0013, EC 2.1.1.13
   Adrenaline => 5 proton + adrenochrome  (cytosol)

31. RE2520, EC 1.6.5.5
   Nicotinamide adenine dinucleotide phosphate - reduced + 2 adrenochrome <=> proton + Nicotinamide adenine dinucleotide phosphate + 2 adrenochrome o-semiquinone  (cytosol)
   Evidence: PMID 9164836

32. Norepinephrine Sulfotransferase, EC 2.8.2.1
   (2R,3S,4R,5R)-5-(6-amino-9H-purin-9-yl)-4-hydroxy-2-({[(sulfonatooxy)phosphinato]oxy}methyl)oxolan-3-yl phosphate + Norepinephrine => proton + adenosine 3',5'-bismonophosphate(4-) + Sulfate derivative of norepinephrine  (cytosol)
   Genes: (SULT1A3) or (SULT1A3) or (SULT1A3)
   Evidence: PMID 11535246, 15293241
   Note: RS/TV (6/14/05)

33. S-Adenosyl-L-methionine:catechol O-methyltransferase, EC 2.1.1.6
   S-Adenosyl-L-methionine + Norepinephrine => proton + S-Adenosyl-L-homocysteine + L-Normetanephrine  (cytosol)
   Genes: (COMT) or (COMTD1) or (COMT)

34. monoamine oxidase (L-Normetanephrine), EC 1.4.3.4
   Water + O2 + L-Normetanephrine => Hydrogen peroxide + Ammonium + 3-Methoxy-4-hydroxyphenylglycolaldehyde  (cytosol)
   Genes: (MAOA) or (MAOB)
   Evidence: PMID 15035803, 8920635, 9653080

35. 3-Methoxy-4-hydroxyphenylglycolaldehyde:NAD+ oxidoreductase, EC 1.2.1.5
   Water + Nicotinamide adenine dinucleotide + 3-Methoxy-4-hydroxyphenylglycolaldehyde => 2 proton + Nicotinamide adenine dinucleotide - reduced + 3-Methoxy-4-hydroxymandelate  (cytosol)
   Genes: (ALDH3B2) or (ALDH1A3) or (ALDH3B1) or (ALDH3A1)

36. 3-Methoxy-4-hydroxyphenylglycolaldehyde:NADP+ oxidoreductase, EC 1.2.1.5
   Water + Nicotinamide adenine dinucleotide phosphate + 3-Methoxy-4-hydroxyphenylglycolaldehyde <=> 2 proton + Nicotinamide adenine dinucleotide phosphate - reduced + 3-Methoxy-4-hydroxymandelate  (cytosol)
   Genes: (ALDH3B2) or (ALDH1A3) or (ALDH3B1) or (ALDH3A1)

37. Dopamine:amet O-methyltransferase, EC 2.1.1.6
   S-Adenosyl-L-methionine + dopaminium(1+) => proton + S-Adenosyl-L-homocysteine + 3-Methoxytyramine  (cytosol)
   Genes: (COMT) or (COMT)
   Evidence: PMID 1847521

38. 3-Methoxytyramine:oxygen oxidoreductase (deaminating), EC 1.4.3.4
   Water + O2 + 3-Methoxytyramine => Hydrogen peroxide + Ammonium + (4-hydroxy-3-methoxyphenyl)acetaldehyde  (cytosol)
   Genes: (MAOA) or (MAOB)
   Evidence: PMID 10867119

39. RE1925
   3-Methoxytyramine + acetaldehyde <=> Water + N-methylsalsolinol  (cytosol)
   Evidence: PMID 10556560, 8891913

40. Dopamine Sulfotransferase, EC 2.8.2.1
   (2R,3S,4R,5R)-5-(6-amino-9H-purin-9-yl)-4-hydroxy-2-({[(sulfonatooxy)phosphinato]oxy}methyl)oxolan-3-yl phosphate + dopaminium(1+) => proton + adenosine 3',5'-bismonophosphate(4-) + dopamine 3-O-sulfate  (cytosol)
   Genes: (SULT1A2) or (SULT1A1) or (SULT1A2) or (SULT1A3) or (SULT1A1) or (SULT1A3) or (SULT1A1) or (SULT1A1) or (SULT1A3) or (SULT1A1)
   Evidence: PMID 11535246, 15293241
   Note: RS/TV (6/14/2005)

41. RE1918
   dopaminium(1+) + acetaldehyde <=> Water + (-)-Salsolinol  (cytosol)
   Evidence: PMID 10556560, 8891913

42. RE1922, EC 2.1.1.6
   S-Adenosyl-L-methionine + (-)-Salsolinol => proton + S-Adenosyl-L-homocysteine + (-)-Salsoline  (cytosol)
   Evidence: PMID 10556560, 8891913

43. RE1923, EC 2.1.1.6
   S-Adenosyl-L-methionine + (-)-Salsolinol => proton + S-Adenosyl-L-homocysteine + N-methylsalsolinol  (cytosol)
   Evidence: PMID 10556560, 8891913

44. RE2384
   S-Adenosyl-L-methionine + (-)-Salsolinol => proton + S-Adenosyl-L-homocysteine + (R)-1,2-dimethyl-5,6-dihydroxy-tetrahydroisoquinoline  (cytosol)
   Evidence: PMID 11008878

45. RE1919
   pyruvate + dopaminium(1+) <=> Water + salsolinol 1-carboxylate  (cytosol)
   Evidence: PMID 10556560, 8891914

46. RE1920, EC 2.1.1.6
   S-Adenosyl-L-methionine + salsolinol 1-carboxylate => proton + S-Adenosyl-L-homocysteine + salsoline-1-carboxylate  (cytosol)
   Evidence: PMID 10556560, 8891913

47. RE1921, EC 4.1.1.28
   salsolinol 1-carboxylate <=> 2 proton + carbon dioxide + 1,2-dehydrosalsolinol  (cytosol)
   Evidence: PMID 10556560, 8891913

48. RE3095, EC 1.11.1.7
   Hydrogen peroxide + dopaminium(1+) <=> 2 Water + dopamine o-quinone  (cytosol)
   Genes: (TPO) or (PRDX6)
   Evidence: PMID 9164836

49. Tyrosine:dopa oxidase (dopaquinone producing 2), EC 1.14.18.1
   O2 + 2 L-dopa => 2 Water + 2 L-dopaquinone  (cytosol)
   Genes: TYR
   Evidence: PMID 5294951

50. Dopaquinone isomerase 1
   L-dopaquinone <=> proton + 2-Carboxy-2,3-dihydro-5,6-dihydroxyindole  (cytosol)
   Evidence: PMID 5294951

51. L-dopachrome isomerase 1, EC 1.14.18.1
   O2 + 2 2-Carboxy-2,3-dihydro-5,6-dihydroxyindole => 2 Water + 2 L-dopachromate  (cytosol)
   Genes: TYR
   Evidence: PMID 5294951

52. Dopachrome tautomerase, EC 5.3.3.12
   L-dopachromate <=> 5,6-dihydroxyindole-2-carboxylate  (cytosol)
   Genes: DCT
   Evidence: PMID 8148378
   Note: ISOMERASE SAB added EC and adjusted compounds for balance

53. Tyrosinase
   5,6-dihydroxyindole-2-carboxylate => Melanin  (cytosol)
   Genes: TYRP1
   Evidence: PMID 9434945
   Note: SAB This reaction is probably supposed to be a polymerization, but the details are not known.

54. RE3201, EC 1.14.18.1
   O2 + 5,6-dihydroxyindole-2-carboxylate => Hydrogen peroxide + 5,6-indolequinone-2-carboxylate  (cytosol)
   Evidence: PMID 11171088

55. RE1653, EC 1.6.5.5
   Nicotinamide adenine dinucleotide phosphate - reduced + 2 L-dopachromate <=> proton + Nicotinamide adenine dinucleotide phosphate + 2 dopachrome o-semiquinone  (cytosol)
   Evidence: PMID 10903891, 12582999

56. RE3198
   proton + Nicotinamide adenine dinucleotide - reduced + L-dopachromate <=> Nicotinamide adenine dinucleotide + 2-Carboxy-2,3-dihydro-5,6-dihydroxyindole  (cytosol)
   Evidence: PMID 11744399

57. RE1915
   L-cysteine + L-dopaquinone <=> 5-S-cysteinyldopa  (cytosol)
   Evidence: PMID 8819121, 8931873

58. RE1917
   L-dopaquinone + 5-S-cysteinyldopa <=> L-dopa + 5-(S-L-cysteinyl)-dopaquinone  (cytosol)
   Evidence: PMID 10903891

59. RE2122, EC 2.1.1.6
   S-Adenosyl-L-methionine + L-dopa => proton + S-Adenosyl-L-homocysteine + 3-O-methyldopa  (cytosol)
   Evidence: PMID 12075857

60. L-Tyrosine carboxy-lyase, EC 4.1.1.28
   proton + L-tyrosine => carbon dioxide + tyraminium  (cytosol)
   Genes: DDC
   Evidence: PMID 6131938
   Note: SAB  KEGG also says EC 4.1.1.28

61. Tyramine Sulfotransferase, EC 2.8.2.1
   (2R,3S,4R,5R)-5-(6-amino-9H-purin-9-yl)-4-hydroxy-2-({[(sulfonatooxy)phosphinato]oxy}methyl)oxolan-3-yl phosphate + tyraminium => proton + adenosine 3',5'-bismonophosphate(4-) + Tyramine O-sulfate  (cytosol)
   Genes: (SULT1A3) or (SULT1A3) or (SULT1A1) or (SULT1A1) or (SULT1A1) or (SULT1A3) or (SULT1A1) or (SULT1A1)
   Evidence: PMID 11535246, 15293241
   Note: TV/RS (6/14/05)

62. Tyramine:oxygen oxidoreductase(deaminating)(flavin-containing) (cytosol), EC 1.4.3.6
   Water + O2 + tyraminium => Hydrogen peroxide + Ammonium + (4-hydroxyphenyl)acetaldehyde  (cytosol)
   Genes: (MAOA) or (MAOB)
   Evidence: PMID 11336106, 14697899, 8255365
   Note: SAB also 1.4.3.4

63. 4-Hydroxyphenylacetaldehyde:NADP+ oxidoreductase, EC 1.2.1.5
   Water + Nicotinamide adenine dinucleotide phosphate + (4-hydroxyphenyl)acetaldehyde <=> 2 proton + Nicotinamide adenine dinucleotide phosphate - reduced + 4-hydroxyphenylacetate  (cytosol)
   Genes: (ALDH3B2) or (ALDH1A3) or (ALDH3B1) or (ALDH3A1)
   Evidence: PMID 3753983

64. RE2049
   4-hydroxyphenylacetate + Nitrite <=> 2 proton + 4-hydroxy-3-nitrophenylacetate  (cytosol)
   Evidence: PMID 9586954

65. RE2124, EC 2.1.1.6
   S-Adenosyl-L-methionine + tyraminium => proton + S-Adenosyl-L-homocysteine + N-methyltyraminium  (cytosol)
   Evidence: PMID 10552930, 9813302

66. Tyrosine:dopa oxidase, EC 1.14.18.1
   O2 + 2 L-tyrosine => 2 L-dopa  (cytosol)
   Genes: TYR
   Evidence: PMID 5294951

67. tyrosine transaminase, EC 2.6.1.5
   2-Oxoglutarate + L-tyrosine <=> 3-(4-hydroxyphenyl)pyruvate + L-glutamate(1-)  (cytosol)
   Genes: (GOT1) or (TAT)

68. 4-Hydroxyphenylpyruvate:oxygen oxidoreductase, EC 1.13.11.27
   O2 + 3-(4-hydroxyphenyl)pyruvate => carbon dioxide + homogentisate  (cytosol)
   Genes: HPD

69. Homogentisate:oxygen 1,2-oxidoreductase (decyclizing), EC 1.13.11.5
   O2 + homogentisate => proton + 4-maleylacetoacetate  (cytosol)
   Genes: HGD

70. maleylacetoacetate isomerase, EC 5.2.1.2
   4-maleylacetoacetate => 4-fumarylacetoacetate(2-)  (cytosol)
   Genes: (GSTZ1) or (GSTZ1) or (GSTZ1)
   Evidence: PMID 10373324

71. fumarylacetoacetase, EC 3.7.1.2
   Water + 4-fumarylacetoacetate(2-) => proton + acetoacetate + Fumarate  (cytosol)
   Genes: FAH

72. tyrosine transaminase, mitochondrial, EC 2.6.1.5
   2-Oxoglutarate + L-tyrosine <=> 3-(4-hydroxyphenyl)pyruvate + L-glutamate(1-)  (mitochondrion)
   Genes: (TAT) or (GOT2)
   Evidence: PMID 1973834

73. RE0908, EC 3.1.6.2
   Water + 3,3'-diiodo-L-thyronine 4'-O-sulfate <=> proton + sulfate + 3,3'-diiodo-L-thyronine  (Golgi apparatus)
   Genes: STS
   Evidence: PMID 11861502, 2765556, 3988241, 7263841, 8767510

74. RE0916, EC 3.1.6.2
   Water + 3',5'-diiodo-L-thyronine 4'-O-sulfate <=> proton + sulfate + 3',5'-diiodo-L-thyronine  (Golgi apparatus)
   Genes: STS
   Evidence: PMID 11861502, 2765556, 3988241, 7263841, 8767510

75. RE0918, EC 3.1.6.2
   Water + 3'-monoiodo-L-thyronine 4'-O-sulfate <=> proton + sulfate + 3'-monoiodo-L-thyronine  (Golgi apparatus)
   Genes: STS
   Evidence: PMID 11861502, 2765556, 3988241, 7263841, 8767510

76. RE0908, EC 3.1.6.2
   Water + 3,3'-diiodo-L-thyronine 4'-O-sulfate <=> proton + sulfate + 3,3'-diiodo-L-thyronine  (endoplasmic reticulum)
   Genes: STS
   Evidence: PMID 11861502, 2765556, 3988241, 7263841, 8767510

77. RE0923, EC 2.4.1.17
   UDP-D-glucuronate + 3,3'-diiodo-L-thyronine => proton + UDP + 3,3'-diiodo-L-thyronine-beta-D-glucuronoside  (endoplasmic reticulum)
   Genes: (UGT1A9) or (UGT2B11) or (UGT2B17) or (UGT2B4) or (UGT2B7) or (UGT1A6) or (UGT1A4) or (UGT1A3) or (UGT1A5) or (UGT2B10) or (UGT2B15) or (UGT2B28) or (UGT1A7) or (UGT1A10) or (UGT1A1)
   Evidence: PMID 7263841

78. RE0916, EC 3.1.6.2
   Water + 3',5'-diiodo-L-thyronine 4'-O-sulfate <=> proton + sulfate + 3',5'-diiodo-L-thyronine  (endoplasmic reticulum)
   Genes: STS
   Evidence: PMID 11861502, 2765556, 3988241, 7263841, 8767510

79. RE0919, EC 2.4.1.17
   UDP-D-glucuronate + 3',5'-diiodo-L-thyronine => proton + UDP + 3',5'-diiodo-L-thyronine-beta-D-glucuronoside  (endoplasmic reticulum)
   Genes: (UGT1A9) or (UGT2B11) or (UGT2B17) or (UGT2B4) or (UGT2B7) or (UGT1A6) or (UGT1A4) or (UGT1A3) or (UGT1A5) or (UGT2B10) or (UGT2B15) or (UGT2B28) or (UGT1A7) or (UGT1A10) or (UGT1A1)
   Evidence: PMID 3988241, 7263841, 8333863

80. RE0918, EC 3.1.6.2
   Water + 3'-monoiodo-L-thyronine 4'-O-sulfate <=> proton + sulfate + 3'-monoiodo-L-thyronine  (endoplasmic reticulum)
   Genes: STS
   Evidence: PMID 11861502, 2765556, 3988241, 7263841, 8767510

81. RE0916, EC 3.1.6.2
   Water + 3',5'-diiodo-L-thyronine 4'-O-sulfate <=> proton + sulfate + 3',5'-diiodo-L-thyronine  (cytosol)
   Evidence: PMID 11861502, 2765556, 3988241, 7263841, 8767510

82. RE0919, EC 2.4.1.17
   UDP-D-glucuronate + 3',5'-diiodo-L-thyronine => proton + UDP + 3',5'-diiodo-L-thyronine-beta-D-glucuronoside  (cytosol)
   Genes: UGT1A1
   Evidence: PMID 3988241, 7263841, 8333863

83. RE0908, EC 3.1.6.2
   Water + 3,3'-diiodo-L-thyronine 4'-O-sulfate <=> proton + sulfate + 3,3'-diiodo-L-thyronine  (cytosol)
   Evidence: PMID 11861502, 2765556, 3988241, 7263841, 8767510

84. RE0912
   (2R,3S,4R,5R)-5-(6-amino-9H-purin-9-yl)-4-hydroxy-2-({[(sulfonatooxy)phosphinato]oxy}methyl)oxolan-3-yl phosphate + 3,3'-diiodo-L-thyronine => proton + adenosine 3',5'-bismonophosphate(4-) + 3,3'-diiodo-L-thyronine 4'-O-sulfate  (cytosol)
   Genes: (SULT4A1) or (SULT1A3)
   Evidence: PMID 10199779, 11397879, 12039030, 8767510, 9463486

85. RE0923, EC 2.4.1.17
   UDP-D-glucuronate + 3,3'-diiodo-L-thyronine => proton + UDP + 3,3'-diiodo-L-thyronine-beta-D-glucuronoside  (cytosol)
   Genes: UGT1A1
   Evidence: PMID 7263841

86. RE0918, EC 3.1.6.2
   Water + 3'-monoiodo-L-thyronine 4'-O-sulfate <=> proton + sulfate + 3'-monoiodo-L-thyronine  (cytosol)
   Evidence: PMID 11861502, 2765556, 3988241, 7263841, 8767510

87. RE0920, EC 2.4.1.17
   UDP-D-glucuronate + L-thyroxine => proton + UDP + 3,5,3',5'-tetraiodo-L-thyronine-beta-D-glucuronoside  (endoplasmic reticulum)
   Genes: (UGT1A9) or (UGT2B11) or (UGT2B17) or (UGT2B4) or (UGT2B7) or (UGT1A6) or (UGT1A4) or (UGT1A3) or (UGT1A5) or (UGT2B10) or (UGT2B15) or (UGT2B28) or (UGT1A7) or (UGT1A10) or (UGT1A1)
   Evidence: PMID 7263841, 8405382

88. RE0921, EC 2.4.1.17
   UDP-D-glucuronate + 3,3',5' - triiodothyronine => proton + UDP + 3,3',5'-triiodo-L-thyronine-beta-D-glucuronoside  (cytosol)
   Genes: UGT1A1
   Evidence: PMID 1339448, 7263841, 8405382

89. RE0921, EC 2.4.1.17
   UDP-D-glucuronate + 3,3',5' - triiodothyronine => proton + UDP + 3,3',5'-triiodo-L-thyronine-beta-D-glucuronoside  (endoplasmic reticulum)
   Genes: (UGT1A9) or (UGT2B11) or (UGT2B17) or (UGT2B4) or (UGT2B7) or (UGT1A6) or (UGT1A4) or (UGT1A3) or (UGT1A5) or (UGT2B10) or (UGT2B15) or (UGT2B28) or (UGT1A7) or (UGT1A10) or (UGT1A1)
   Evidence: PMID 1339448, 7263841, 8405382

90. RE0922, EC 2.4.1.17
   UDP-D-glucuronate + 3,3',5-triiodo-L-thyronine => proton + UDP + 3,5,3'-triiodo-L-thyronine-beta-D-glucuronoside  (endoplasmic reticulum)
   Genes: (UGT1A9) or (UGT2B11) or (UGT2B17) or (UGT2B4) or (UGT2B7) or (UGT1A6) or (UGT1A4) or (UGT1A3) or (UGT1A5) or (UGT2B10) or (UGT2B15) or (UGT2B28) or (UGT1A7) or (UGT1A10) or (UGT1A1)
   Evidence: PMID 7263841, 8405382

91. RE0924, EC 2.4.1.17
   UDP-D-glucuronate + 3,5,3',5'-tetraiodothyroacetate => proton + UDP + 3,5,3',5'-tetraiodothyroacetate-beta-D-glucuronoside  (cytosol)
   Genes: UGT1A1
   Evidence: PMID 3090812, 7364927, 8070342, 9633995

92. RE0924, EC 2.4.1.17
   UDP-D-glucuronate + 3,5,3',5'-tetraiodothyroacetate => proton + UDP + 3,5,3',5'-tetraiodothyroacetate-beta-D-glucuronoside  (endoplasmic reticulum)
   Genes: (UGT1A9) or (UGT2B11) or (UGT2B17) or (UGT2B4) or (UGT2B7) or (UGT1A6) or (UGT1A4) or (UGT1A3) or (UGT1A5) or (UGT2B10) or (UGT2B15) or (UGT2B28) or (UGT1A7) or (UGT1A10) or (UGT1A1)
   Evidence: PMID 3090812, 7364927, 8070342, 9633995

93. RE0925, EC 2.4.1.17
   UDP-D-glucuronate + 3,3',5'-triiodothyroacetate => proton + UDP + 3,3',5'-triiodothyroacetate-beta-D-glucuronoside  (cytosol)
   Genes: UGT1A1
   Evidence: PMID 2229315, 8070342, 9633995

94. RE0925, EC 2.4.1.17
   UDP-D-glucuronate + 3,3',5'-triiodothyroacetate => proton + UDP + 3,3',5'-triiodothyroacetate-beta-D-glucuronoside  (endoplasmic reticulum)
   Genes: (UGT1A9) or (UGT2B11) or (UGT2B17) or (UGT2B4) or (UGT2B7) or (UGT1A6) or (UGT1A4) or (UGT1A3) or (UGT1A5) or (UGT2B10) or (UGT2B15) or (UGT2B28) or (UGT1A7) or (UGT1A10) or (UGT1A1)
   Evidence: PMID 2229315, 8070342, 9633995

95. RE0927, EC 2.4.1.17
   UDP-D-glucuronate + 3,5,3'-triiodothyroacetate => proton + UDP + 3,5,3'-triiodothyroacetate-beta-D-glucuronoside  (cytosol)
   Genes: UGT1A1
   Evidence: PMID 2229315, 8070342, 9633995

96. RE0927, EC 2.4.1.17
   UDP-D-glucuronate + 3,5,3'-triiodothyroacetate => proton + UDP + 3,5,3'-triiodothyroacetate-beta-D-glucuronoside  (endoplasmic reticulum)
   Genes: (UGT1A9) or (UGT2B11) or (UGT2B17) or (UGT2B4) or (UGT2B7) or (UGT1A6) or (UGT1A4) or (UGT1A3) or (UGT1A5) or (UGT2B10) or (UGT2B15) or (UGT2B28) or (UGT1A7) or (UGT1A10) or (UGT1A1)
   Evidence: PMID 2229315, 8070342, 9633995

97. RE0928, EC 2.4.1.17
   UDP-D-glucuronate + 3',5'-diiodothyroacetate => proton + UDP + 3',5'-diiodothyroacetate-beta-D-glucuronoside  (cytosol)
   Genes: UGT1A1
   Evidence: PMID 2627761, 7410532, 8070342, 9633995

98. RE0928, EC 2.4.1.17
   UDP-D-glucuronate + 3',5'-diiodothyroacetate => proton + UDP + 3',5'-diiodothyroacetate-beta-D-glucuronoside  (endoplasmic reticulum)
   Genes: (UGT1A9) or (UGT2B11) or (UGT2B17) or (UGT2B4) or (UGT2B7) or (UGT1A6) or (UGT1A4) or (UGT1A3) or (UGT1A5) or (UGT2B10) or (UGT2B15) or (UGT2B28) or (UGT1A7) or (UGT1A10) or (UGT1A1)
   Evidence: PMID 2627761, 7410532, 8070342, 9633995

99. RE1651, EC 1.6.5.5
   proton + Nicotinamide adenine dinucleotide phosphate - reduced + 2 dopaminochrome <=> Nicotinamide adenine dinucleotide phosphate + 2 aminochrome o-semiquinone  (cytosol)

100. RE1916, EC 2.5.1.18
   Reduced glutathione + L-dopaquinone <=> 5-S-glutathionyl-L-DOPA  (peroxisome)
   Genes: GSTK1
   Evidence: PMID 10903891

101. RE2521, EC 1.6.5.5
   Nicotinamide adenine dinucleotide phosphate - reduced + 2 noradrenochrome <=> proton + Nicotinamide adenine dinucleotide phosphate + 2 noradrenochrome o-semiquinone  (cytosol)
   Evidence: PMID 9164836

102. RE2522, EC 2.5.1.18
   Reduced glutathione + adrenochrome <=> 5-S-glutathionyl-adrenochrome hydroquinone  (peroxisome)
   Genes: GSTK1
   Evidence: PMID 9038184, 9164836

103. RE2523, EC 2.5.1.18
   Reduced glutathione + noradrenochrome <=> 5-S-glutathionyl-noradrenochrome hydroquinone  (peroxisome)
   Genes: GSTK1
   Evidence: PMID 9038184, 9164836

104. RE2524, EC 2.5.1.18
   Reduced glutathione + L-dopachromate <=> 5-S-glutathionyl-dopachrome hydroquinone  (peroxisome)
   Genes: GSTK1
   Evidence: PMID 10903891

105. RE2525, EC 2.5.1.18
   Reduced glutathione + dopaminochrome <=> 5-S-glutathionyl-aminochrome reduced  (peroxisome)
   Genes: GSTK1
   Evidence: PMID 10783391, 12042665, 12618591, 12720545, 14742434, 1885604, 2034681, 2345169, 7587384, 7789971, 8276420, 8307579, 8473333, 8617495, 8703034, 9278457, 9396740, 9417084, 9480897, 9503014

106. RE3095, EC 1.11.1.7
   Hydrogen peroxide + dopaminium(1+) <=> 2 Water + dopamine o-quinone  (lysosome)
   Genes: (MPO) or (PRDX6)
   Evidence: PMID 9164836

107. RE3095, EC 1.11.1.7
   Hydrogen peroxide + dopaminium(1+) <=> 2 Water + dopamine o-quinone  (peroxisome)
   Evidence: PMID 9164836

108. RE2296, EC 2.5.1.18
   Reduced glutathione + dopamine o-quinone <=> 5-S-glutathionyl-dopamine  (peroxisome)
   Genes: GSTK1
   Evidence: PMID 10903891, 9164836

109. RE3233, EC 1.14.18.1
   O2 + Hordenine => Water + N,N-dimethyldopaminequinone  (cytosol)
   Evidence: PMID 10620346

110. RE3263
   N,N-dimethyldopaminequinone <=> 2 proton + N,N-dimethylindoliumolate  (cytosol)
   Evidence: PMID 10620346

111. RE3233, EC 1.14.18.1
   Hordenine + O2 => Water + N,N-dimethyldopaminequinone  (Golgi apparatus)
   Genes: TYR
   Evidence: PMID 10620346

112. RE3233, EC 1.14.18.1
   O2 + Hordenine => Water + N,N-dimethyldopaminequinone  (lysosome)
   Genes: TYR
   Evidence: PMID 10620346

113. RN0014, EC 2.1.1.13
   Norepinephrine => 5 proton + noradrenochrome  (endoplasmic reticulum)

114. Iodide:hydrogen-peroxide oxidoreductase 2, EC 1.11.1.8
   3-iodo-L-tyrosine + 2 Iodine => proton + iodide + 3,5-diiodo-L-tyrosine  (cytosol)
   Genes: (TPO) or (TPO) or (TPO) or (TPO) or (TPO)
   Evidence: PMID 2997169
   Note: SAB H + I instead of HI

115. Iodide:hydrogen-peroxide oxidoreductase 3, EC 1.11.1.8
   Hydrogen peroxide + 3-iodo-L-tyrosine + 3,5-diiodo-L-tyrosine => 2 Water + 2-aminoacrylic acid + 3,3',5-triiodo-L-thyronine  (cytosol)
   Genes: (TPO) or (TPO) or (TPO) or (TPO) or (TPO)
   Evidence: PMID 2997169, 3153466, 3475693

116. Triiodothyronine Sulfotransferase, EC 2.8.2.1
   (2R,3S,4R,5R)-5-(6-amino-9H-purin-9-yl)-4-hydroxy-2-({[(sulfonatooxy)phosphinato]oxy}methyl)oxolan-3-yl phosphate + 3,3',5-triiodo-L-thyronine => proton + adenosine 3',5'-bismonophosphate(4-) + Triiodothyronine sulfate  (cytosol)
   Genes: (SULT1A1) or (SULT1A1) or (SULT1A1) or (SULT1A1) or (SULT1A1) or (SULT1A3)
   Evidence: PMID 11535246, 15293241
   Note: RS/TV (6/14/05)

117. RE0922, EC 2.4.1.17
   UDP-D-glucuronate + 3,3',5-triiodo-L-thyronine => proton + UDP + 3,5,3'-triiodo-L-thyronine-beta-D-glucuronoside  (cytosol)
   Genes: UGT1A1
   Evidence: PMID 7263841, 8405382

118. Iodide:hydrogen-peroxide oxidoreductase 4, EC 1.11.1.8
   Hydrogen peroxide + 2 3,5-diiodo-L-tyrosine => 2 Water + 2-aminoacrylic acid + L-thyroxine  (cytosol)
   Genes: (TPO) or (TPO) or (TPO) or (TPO) or (TPO)
   Evidence: PMID 2997169, 3153466, 3475693

119. RE0920, EC 2.4.1.17
   UDP-D-glucuronate + L-thyroxine => proton + UDP + 3,5,3',5'-tetraiodo-L-thyronine-beta-D-glucuronoside  (cytosol)
   Genes: UGT1A1
   Evidence: PMID 7263841, 8405382

120. thyroid peroxidase, EC 1.11.1.7
   Hydrogen peroxide + 2 proton + 2 iodide => 2 Water + 2 Iodine  (cytosol)
   Genes: (TPO) or (TPO) or (TPO) or (TPO) or (TPO)
   Evidence: PMID 3153466, 3475693

121. Iodide:hydrogen-peroxide oxidoreductase, EC 1.11.1.8
   2 Iodine + L-tyrosine => proton + iodide + 3-iodo-L-tyrosine  (cytosol)
   Genes: (TPO) or (TPO) or (TPO) or (TPO) or (TPO)
   Evidence: PMID 2997169, 3153466, 3475693
   Note: SAB different because now HI = H + I due to pKa of -10